Organism: Bacillus subtilis subsp. subtilis str. 168
Source: Abasy Atlas
Method: natural decomposition of the regulatory network into locally independent modules

Genes:
- folD: bifunctional protein FolD
- ftsW: lipid II flippase FtsW
- glyA: serine hydroxymethyltransferase
- guaC: GMP reductase
- ispE
- nusB: N utilization substance protein B homolog
- pbuG: guanine/hypoxanthine permease PbuG
- pbuO: guanine/hypoxanthine permease PbuO
- pbuX: xanthine permease
- pdxS
- pdxT
- purA: adenylosuccinate synthetase
- purB: adenylosuccinate lyase
- purC: phosphoribosylaminoimidazole-succinocarboxamide synthase
- purD: phosphoribosylamine--glycine ligase
- purE: N5-carboxyaminoimidazole ribonucleotide mutase
- purF: amidophosphoribosyltransferase
- purH: bifunctional purine biosynthesis protein PurH
- purK: N5-carboxyaminoimidazole ribonucleotide synthase
- purL: phosphoribosylformylglycinamidine synthase
- purM: phosphoribosylformylglycinamidine cyclo-ligase
- purN: phosphoribosylglycinamide formyltransferase
- purQ: phosphoribosylformylglycinamidine synthase
- purR: Pur operon repressor
- purS: hypothetical protein
- pyc
- steT
- xpt: xanthine phosphoribosyltransferase
- yabJ: enamine/imine deaminase
- yofA

Regulatory module: Module M26: purine nucleotide biosynthetic process
Enriched processes: purine nucleotide biosynthetic process (GO:0006164, q = 2.5e-03); 'de novo' IMP biosynthetic process (GO:0006189, q = 2.8e-19); glutamine metabolic process (GO:0006541, q = 7.3e-03); purine nucleobase biosynthetic process (GO:0009113, q = 2.5e-03); nucleoside metabolic process (GO:0009116, q = 1.9e-02); tetrahydrofolate interconversion (GO:0035999, q = 2.5e-03); pyridoxal phosphate biosynthetic process (GO:0042823, q = 2.5e-03); 'de novo' AMP biosynthetic process (GO:0044208, q = 2.5e-03)
